# PEBEL
KEGG disease H02262
Also called: Early-onset progressive encephalopathy with brain edema and/or leukoencephalopathy
Category: Nervous system disease

Early-onset progressive encephalopathy with brain edema and/or leukoencephalopathy (PEBEL) is an autosomal recessive infancy-onset disease characterized by ataxia, cerebellar edema, spinal myelopathy, and skin lesions. It is triggered by febrile infections, leading to coma and finally to death within the first 3 years of life. NAXE mutations disrupt the cellular NAD(P)HX repair system and cause PEBEL1. Biallelic pathogenic variants in the NAD(P)HX dehydratase (NAXD) cause PEBEL2.

[Genes]
* (PABEL1) NAXE (NAD(P)HX epimerase)
* (PABEL2) NAXD (NAD(P)HX dehydratase)

[Classification]
* Human diseases in ICD-11 classification > 08 Diseases of the nervous system > Other disorders of the nervous system > 8E47  Encephalopathy, not elsewhere classified

[Cross-references]
* ICD-11: 8E47
* OMIM: 617186 618321

[References]
* Kremer LS et al. NAXE Mutations Disrupt the Cellular NAD(P)HX Repair System and Cause a Lethal Neurometabolic Disorder of Early Childhood. Am J Hum Genet 99:894-902 (2016) doi:10.1016/j.ajhg.2016.07.018
* Spiegel R et al. Homozygous mutation in the APOA1BP is associated with a lethal infantile leukoencephalopathy. Neurogenetics 17:187-90 (2016) doi:10.1007/s10048-016-0483-3
* Van Bergen NJ et al. NAD(P)HX dehydratase (NAXD) deficiency: a novel neurodegenerative disorder exacerbated by febrile illnesses. Brain 142:50-58 (2019) doi:10.1093/brain/awy310
